NOTCH1
Type: protein
Organism: Homo sapiens
Identifier: P46531
Protein name: Neurogenic locus notch homolog protein 1

Targets:
1. NOTCH1 up-regulates BMPR1A/1B/2 (complex) (indirect). PMID 22298955
2. NOTCH1 up-regulates Differentiation (phenotype) (indirect). PMID 18342499
3. NOTCH1 increases the expression of PAX7 (indirect). PMID 22493066
4. NOTCH1 down-regulates Neurogenesis (phenotype) (indirect). PMID 9601631
5. NOTCH1 up-regulates RBPJ by binding. PMID 19165418
6. NOTCH1 up-regulates SNW1 by binding. PMID 11404076, PMID 10713164
7. NOTCH1 up-regulates the activity of ZMIZ1 by binding. PMID 26522984
8. NOTCH1 down-regulates TCF3 by binding. PMID 9528794
9. NOTCH1 is a component of RBPJ/NOTCH (complex). PMID 7566092
10. NOTCH1 up-regulates the activity of HIF1A by relocalization. PMID 16256737
11. NOTCH1 increases the expression of ADAM19 by transcriptional regulation (indirect). PMID 10933396
12. NOTCH1 increases the expression of BCL11B by transcriptional regulation (indirect). PMID 22577461
13. NOTCH1 increases the expression of BCL2 by transcriptional regulation (indirect). PMID 16990763
14. NOTCH1 increases the expression of CD44 by transcriptional regulation (indirect). PMID 10933396
15. NOTCH1 increases the expression of ERBB2 by transcriptional regulation (indirect). PMID 16554461
16. NOTCH1 increases the expression of FABP7 by transcriptional regulation (indirect). PMID 16554461
17. NOTCH1 increases the expression of HES1 by transcriptional regulation (indirect). PMID 19165418
18. NOTCH1 increases the expression of HEY1 by transcriptional regulation. PMID 11486044
19. NOTCH1 increases the expression of HEYL by transcriptional regulation (indirect). PMID 11044625
20. NOTCH1 increases the expression of HOXA5 by transcriptional regulation (indirect). PMID 16990763
21. NOTCH1 increases the expression of IL2RA by transcriptional regulation (indirect). PMID 10933396
22. NOTCH1 increases the expression of IL7R by transcriptional regulation (indirect). PMID 22577461
23. NOTCH1 increases the expression of LFNG by transcriptional regulation (indirect). PMID 15207708, PMID 22298955
24. NOTCH1 increases the expression of MYC by transcriptional regulation (indirect). PMID 16847353
25. NOTCH1 increases the expression of NFKB1 by transcriptional regulation (indirect). PMID 11591772
26. NOTCH1 increases the expression of NFKB2 by transcriptional regulation (indirect). PMID 9528780
27. NOTCH1 increases the expression of NOTCH1 by transcriptional regulation (indirect). PMID 16990763
28. NOTCH1 increases the expression of PIN1 by transcriptional regulation (indirect). PMID 19151708
29. NOTCH1 increases the expression of PPARG by transcriptional regulation (indirect). PMID 12107827
30. NOTCH1 increases the expression of SNAI1 by transcriptional regulation. PMID 23973264
31. NOTCH1 increases the expression of SNAI2 by transcriptional regulation. PMID 23973264
32. NOTCH1 increases the expression of TCF12 by transcriptional regulation (indirect). PMID 22577461
33. NOTCH1 increases the expression of TCFL5 by transcriptional regulation (indirect). PMID 16990763
34. NOTCH1 represses the expression of CDH1 by transcriptional regulation. PMID 23973264